3-oxoacid CoA-transferase subunit B
KEGG ortholog K01029
Symbol: scoB
EC: 2.8.3.5

[Reactions catalysed]
* Succinyl-CoA + Acetoacetate <=> Succinate + Acetoacetyl-CoA (R00410)

[Pathways]
* Valine, leucine and isoleucine degradation (map00280)
* Butanoate metabolism (map00650)
* Metabolic pathways (map01100)

[Functional classification]
* Enzymes > 2. Transferases > 2.8  Transferring sulfur-containing groups > 2.8.3  CoA-transferases > 2.8.3.5  3-oxoacid CoA-transferase

[Genes in model organisms]
* Bacillus subtilis subsp. subtilis 168: scoB
* Mycobacterium tuberculosis H37Rv: scoB
* Pseudomonas aeruginosa PAO1: dhcB

[Cross-references]
* COG: COG2057
* GO: 0008260

[References]
* Steinmann D et al. Xanthomonas campestris pv. campestris lpsI and lpsJ genes encoding putative proteins with sequence similarity to the alpha- and beta-subunits of 3-oxoacid CoA-transferases are involved in LPS biosynthesis. Arch Microbiol 168:441-7 (1997) PMID:9385134
